One subsystem of hp26695 (BioModels MODEL2404260001), a genome-scale metabolic model of an unnamed organism: 2 reactions.
The model assigns no subsystems; reactions are grouped by the KEGG pathway of their KEGG reaction, so a group may be only a fragment of its pathway.

1. L-xylulose 5-phosphate 3-epimerase, EC 5.-.-.-, 5.1.3.1, 5.1.3.22
   L-Xylulose 5-phosphate => L-Ribulose 5-phosphate  (cytosol)

2. L-ribulose-phosphate 4-epimerase, EC 5.1.3.4
   L-Ribulose 5-phosphate <=> D-Xylulose 5-phosphate  (cytosol)

Subsystem: Ascorbate and aldarate metabolism